EC 2.4.1.105: vitexin beta-glucosyltransferase

Reaction catalysed:
- vitexin + UDP-alpha-D-glucose = vitexin 2''-O-beta-D-glucoside + UDP + H(+)
Comments:
- Vitexin is a flavonoid from Cannabis sativa (hemp) and some populations of Silene alba.
Class: Transferases (EC 2.-.-.-) > Glycosyltransferases (EC 2.4.-.-) > Hexosyltransferases (EC 2.4.1.-)
Rhea reactions: vitexin + UDP-alpha-D-glucose = vitexin 2''-O-beta-D-glucoside + UDP + H(+) (RHEA:21956)
